Ortholog: replication stress response regulator SDE2
KEGG ortholog K25059
Symbol: SDE2

## Functional classification
  KEGG Orthology (KO) > Brite Hierarchies > Protein families: genetic information processing > Spliceosome
  KEGG Orthology (KO) > Brite Hierarchies > Protein families: genetic information processing > DNA replication proteins
  KEGG Orthology (KO) > Brite Hierarchies > Protein families: genetic information processing > DNA repair and recombination proteins
  Spliceosome > Complex C > Other components > Complex C specific factors
  DNA replication proteins > Eukaryotic type > DNA Replication Termination Factors > Other termination factors
  DNA repair and recombination proteins > Eukaryotic type > Check point factors > Other check point factors

## Genes in model organisms
  Homo sapiens (human): SDE2
  Mus musculus (house mouse): Sde2
  Drosophila melanogaster (fruit fly): CG5986
  Arabidopsis thaliana (thale cress): AT4G01000
  Rattus norvegicus (rat): Sde2
  Danio rerio (zebrafish): sde2
  Schizosaccharomyces pombe (fission yeast): sde2
  Oryza sativa japonica (Japanese rice): 4324395

## References
  Jo U et al. PCNA-Dependent Cleavage and Degradation of SDE2 Regulates Response to Replication Stress. PLoS Genet 12:e1006465 (2016) doi:10.1371/journal.pgen.1006465
  Sugioka-Sugiyama R and Sugiyama T. Sde2: a novel nuclear protein essential for telomeric silencing and genomic stability in Schizosaccharomyces pombe. Biochem Biophys Res Commun 406:444-8 (2011) doi:10.1016/j.bbrc.2011.02.068
